Pathway figure: Systematic Review of the Biological Effects of Cordycepin
Paper: A Systematic Review of the Biological Effects of Cordycepin. Masar Radhi, et al. Molecules. 2021 Oct;26(19):5886. PMC8510467, F5
Candidate Homo sapiens genes, from OCR of the figure and alias matching: PDK1, TSC2, RHEB, RICTOR, MTOR, DEPTOR, PRR5, ATG13, ULK1

Caption: A schematic model of the PI3K/Akt/mTOR signalling pathways. This model integrates PI3K/mTOR/Akt and AMPK signal transduction pathways. Arrows indicate activation and T ends indicate inhibition. Triggered PI3K activates Akt/mTOR cascade, through activation of PDK1 and phosphorylation of AKT in the activation T-loop. mTOR complex 2 (mTORC2), is activated by an as-yet unknown pathway and contributes to the activation of AKT by phosphorylation in the C-terminal. AKT inhibits TSC2, which leads to activation of the small GTPase Rheb and activation of the mTOR complex 2 (mTORC2). The pathway is negatively regulated by AMPK, through activation of TSC2. The PI3K/Akt/mTOR signalling pathway increases protein synthesis through the phosphorylation of the cap-dependent translation inhibitor protein 4EBP1 and inhibits autophagy, leading to the promotion of growth and the anabolic state.
